Pathway figure: Representative metabolic pathway maps of differentially expressed proteins involved in TCA cycle (A) and proteasome (B) in KEGG
Paper: Label-Free Comparative Proteomics Analysis Revealed Heat Stress Responsive Mechanism in Hypsizygus marmoreus. Lili Xu, et al. Front Microbiol. 2020;11:541967. PMC7813762, F5
Candidate Homo sapiens genes, from OCR of the figure and alias matching: RPN2, RPN1, ARC

Caption: Representative metabolic pathway maps of differentially expressed proteins involved in TCA cycle (A) and proteasome (B) in KEGG. Red for upregulated proteins, blue for downregulated proteins.
